# cAMP-specific phosphodiesterase 4
KEGG ortholog K13293
Symbol: PDE4
EC: 3.1.4.53

Reactions catalysed:
3',5'-Cyclic AMP + H2O <=> AMP (R00191)

Pathways:
Purine metabolism (map00230)
Metabolic pathways (map01100)
cAMP signaling pathway (map04024)
Parathyroid hormone synthesis, secretion and action (map04928)
Morphine addiction (map05032)

Diseases:
Acrodysostosis (H02211)

Functional classification:
Enzymes > 3. Hydrolases > 3.1  Acting on ester bonds > 3.1.4  Phosphoric-diester hydrolases > 3.1.4.53  3',5'-cyclic-AMP phosphodiesterase

Genes in model organisms:
Homo sapiens (human): PDE4A, PDE4B, PDE4C, PDE4D
Mus musculus (house mouse): Pde4c, Pde4a, Pde4b, Pde4d
Drosophila melanogaster (fruit fly): dnc
Caenorhabditis elegans (nematode): pde-4
Rattus norvegicus (rat): Pde4b, Pde4d, Pde4a, Pde4c
Danio rerio (zebrafish): pde4bb, pde4ca, pde4ba, pde4d, pde4cb, pde4a

Cross-references:
GO: 0004115

References:
Omori K and Kotera J. Overview of PDEs and their regulation. Circ Res 100:309-27 (2007) doi:10.1161/01.RES.0000256354.95791.f1
Houslay MD. PDE4 cAMP-specific phosphodiesterases. Prog Nucleic Acid Res Mol Biol 69:249-315 (2001) doi:10.1016/S0079-6603(01)69049-4
Bader S et al. DdPDE4, a novel cAMP-specific phosphodiesterase at the surface of dictyostelium cells. J Biol Chem 281:20018-26 (2006) doi:10.1074/jbc.M600040200
